MNXR201308: reaction in the MetaNetX namespace

Reaction: beta-D-glucose + kaempferol = kaempferol 3-O-beta-D-glucoside + H2O
Mass and charge balanced.
Compounds:
- beta-D-glucose (MNXM1364060; chebi:15903), C6H12O6, charge 0, SMILES OC[C@H]1O[C@@H](O)[C@H](O)[C@@H](O)[C@@H]1O
- kaempferol (MNXM1672; chebi:58573), C15H9O6, charge -1, SMILES O=C1C([O-])=C(C2=CC=C(O)C=C2)OC2=C1C(O)=CC(O)=C2
- kaempferol 3-O-beta-D-glucoside (MNXM1371610; chebi:169942), C21H19O11, charge -1, SMILES O=C1C(O[C@@H]2O[C@H](CO)[C@@H](O)[C@H](O)[C@H]2O)=C(C2=CC=C(O)C=C2)OC2=C1C(O)=CC([O-])=C2
- H2O (WATER; mnx:WATER), H2O, charge 0, SMILES [H]O[H]

The same reaction in each source database:
- Rhea 69659: kaempferol 3-O-beta-D-glucoside + H2O = kaempferol + beta-D-glucose
